MNXR202192: reaction in the MetaNetX namespace

Reaction: 2-oxoglutarate (MNXM1368744) + O2 (MNXM735438) + (3R)-3-[(carboxymethyl)amino]butanoate (MNXM745246) = (3R)-3-{[carboxy(hydroxy)methyl]amino}butanoate (MNXM1378078) + CO2 (MNXM13) + succinate (MNXM25)
Mass and charge balanced.

The same reaction in each source database:
- MetaCyc RXN-22658: (R)-3-[(carboxylmethyl)amino]butanoate + 2-oxoglutarate + dioxygen => (R)-3-{[carboxy(hydroxy)methyl]amino}butanoate + succinate + CO2
- Rhea 74947: (3R)-3-[(carboxymethyl)amino]butanoate + 2-oxoglutarate + O2 = (3R)-3-{[carboxy(hydroxy)methyl]amino}butanoate + succinate + CO2
